napFDAGHBC-ccmABCDEFGH
Escherichia coli K-12 MG1655, RegulonDB 14.5

Location: 2291358-2303497, reverse strand
Promoter sequences: the transcription start is the capital letter

Genes in order:
1. napF (b2208): ferredoxin-type protein
2. napD (b2207): NapA signal peptide-binding chaperone NapD
3. napA (b2206): periplasmic nitrate reductase subunit NapA
4. napG (b2205): ferredoxin-type protein NapG
5. napH (b2204): ferredoxin-type protein NapH
6. napB (b2203): periplasmic nitrate reductase cytochrome c550 protein
7. napC (b2202): menaquinol—cytochrome c reductase NapC
8. ccmA (b2201): cytochrome c maturation protein A
9. ccmB (b2200): cytochrome c maturation protein B
10. ccmC (b2199): cytochrome c maturation protein C
11. ccmD (b2198): cytochrome c maturation protein D
12. ccmE (b2197): periplasmic heme chaperone
13. ccmF (b2196): holocytochrome c synthase CcmF component
14. ccmG (b2195): thiol:disulfide oxidoreductase CcmG
15. ccmH (b2194): holocytochrome c synthase CcmH component

Transcription units:
- ccmA, ccmB, ccmC, ccmD, ccmE, ccmF, ccmG, ccmH, from promoter ccmAp (sigma70). Unrated evidence.
- napF, napD, napA, napG, napH, napB, napC, from promoter napFp3, start -198 from napF, sequence agagcaaaccagcagaaatatctctggtgaatcaatcgctatataaatatatttataaccAtttgaaatgtgagcaaaagc; repressed by IscR. Unrated evidence, PMID 19656291.
- napF, napD, napA, napG, napH, napB, napC, ccmA, ccmB, ccmC, ccmD, ccmE, ccmF, ccmG, ccmH, from promoter napFp1 (sigma70), start -77 from napF, sequence acaggttttaccccgatcggggtatgcatctttgacacatcctttaatatcttagcggctAtaaaaatggcttattaatta; activated by FlhDC, NarP-phosphorylated, ModE-molybdate, FNR; repressed by NarL-phosphorylated. Unrated evidence, PMID 7643383, 8830238, 19656291.
- napF, napD, napA, napG, napH, napB, napC, ccmA, ccmB, ccmC, ccmD, ccmE, ccmF, ccmG, ccmH, from promoter napFp2 (sigma70), start -80 from napF, sequence gctacaggttttaccccgatcggggtatgcatctttgacacatcctttaatatcttagcgGctataaaaatggcttattaa; activated by FlhDC, ModE-molybdate; repressed by NarP-phosphorylated, NarL-phosphorylated. Unrated evidence, PMID 7643383, 8830238, 19656291.
